Organism: Saccharomyces cerevisiae S288C
Source: YeastPathways SGD 22.5

Steps:
1. S-adenosyl-L-methionine + an L-histidine-[translation elongation factor 2] => a 2-[(3S)-3-amino-3-carboxypropyl]-L-histidine-[translation elongation factor 2] + S-methyl-5'-thioadenosine + H+ (EC 2.5.1.108)
   enzyme: 2-(3-amino-3-carboxypropyl)histidine synthase, encoded by KTI11 (YBL071W-A) + DPH2 (YKL191W) + DPH1 (YIL103W); evidence: experimental, PMID 15485916
2. S-adenosyl-L-methionine + a 2-[(3S)-3-amino-3-carboxypropyl]-L-histidine-[translation elongation factor 2] => a 2-[(3S)-3-carboxy-3-(methylammonio)propyl]-L-histidine-[translation elongation factor 2] + H+ + S-adenosyl-L-homocysteine (EC 2.1.1.98)
3. S-adenosyl-L-methionine + a 2-[(3S)-3-carboxy-3-(methylammonio)propyl]-L-histidine-[translation elongation factor 2] => a 2-[(3S)-3-carboxy-3-(dimethylammonio)propyl]-L-histidine-[translation elongation factor 2] + S-adenosyl-L-homocysteine + H+ (EC 2.1.1.98)
4. S-adenosyl-L-methionine + a 2-[(3S)-3-carboxy-3-(dimethylammonio)propyl]-L-histidine-[translation elongation factor 2] => a diphthine-[translation elongation factor 2] + S-adenosyl-L-homocysteine + H+ (EC 2.1.1.98)
5. a diphthine-[translation elongation factor 2] + ammonium + ATP => H+ + a diphthamide-[translation elongation factor 2] + AMP + diphosphate (EC 6.3.1.14)
   enzyme: diphthamide synthase, encoded by DPH7 (YBR246W)
   enzyme: diphthine—ammonia ligase, encoded by DPH6 (YLR143W); evidence: experimental, PMID 23169644

Genes (6): KTI11, DPH2, DPH1, RRT2, DPH6, DPH5

The pathway described above is: diphthamide biosynthesis

Identifier: PWY-6482-1
Pathway class: Modification of Amino Acid Within Proteins
Evidence: experimental
References: PMID 8406038, 1508200, 3042777, 6339504, 15485916
